S-adenosyl-L-methionine:sarcosine N-methyltransferase [betaine-forming]
KEGG reaction R10061

Equation:
2 S-Adenosyl-L-methionine + Sarcosine <=> 2 S-Adenosyl-L-homocysteine + Betaine

Compounds:
* S-Adenosyl-L-methionine (C00019, C15H22N6O5S)
* S-Adenosyl-L-homocysteine (C00021, C14H20N6O5S)
* Sarcosine (C00213, C3H7NO2)
* Betaine (C00719, C5H11NO2)

Substrate-product pairs:
* S-Adenosyl-L-methionine / S-Adenosyl-L-homocysteine (RC00003)
* Sarcosine / Betaine (RC03040)

Pathways:
* Glycine, serine and threonine metabolism (map00260)
* Metabolic pathways (map01100)

Enzymes:
* sarcosine/dimethylglycine N-methyltransferase (EC 2.1.1.157)

Orthologs:
* sarcosine/dimethylglycine N-methyltransferase (sdmt, K18897)
* glycine/sarcosine/dimethylglycine N-methyltransferase (gsmt-sdmt, K24071)

Cross-references:
* RHEA: 32470
